CPR2 (SGD:S000001099)
Organism: Saccharomyces cerevisiae S288C
Type: Gene Ontology causal activity model

Annotated activities:
- CPR2 has no recorded biological process [GO_REF:0000015]
- CPR2 has peptidyl-prolyl cis-trans isomerase activity [PMID 1761234]
Other statements:
- CPR2 (located in fungal-type vacuole) [PMID 26928762]